L-tryptophan degradation to 2-amino-3-carboxymuconate semialdehyde

7 reactions in ModelSEED biochemistry, ordered through shared intermediates.

1. indoleamine 2,3-dioxygenase (rxn25059): O2 + L-Tryptophan => N-Formyl-L-kynurenine. EC 1.13.11.11, 1.13.11.52
2. formylkynureninase (rxn19202): H2O + N-Formyl-L-kynurenine <=> Formate + H+ + Kynurenine. EC 3.5.1.9
3. L-kynurenine-3-hydroxylase (rxn19994): NADPH + O2 + H+ + Kynurenine => H2O + NADP + 3-Hydroxykynurenine. EC 1.14.13.9
4. 3-HYDROXY-KYNURENINASE-RXN.c (rxn13182): H2O + 3-Hydroxykynurenine => L-Alanine + H+ + 3-Hydroxyanthranilate. EC 3.7.1.3; dG'0 -13.9 +/- 0.6 kcal/mol (eQuilibrator)
5. 3-Hydroxyanthranilate:oxygen 3,4-oxidoreductase (decyclizing) (rxn01927): O2 + 3-Hydroxyanthranilate => 2-Amino-3-carboxymuconate semialdehyde. EC 1.13.11.6
6. Kynurenine 3-monooxygenase (rxn13171): NADPH + O2 + H+ + L-Kynurenine => H2O + NADP + 3-Hydroxykynurenine. EC 1.14.13.9
7. unnamed reaction (rxn41825): H2O + N-Formyl-L-kynurenine => Formate + H+ + L-Kynurenine. EC 3.5.1.9

Classes: NAD Biosynthesis; NAD Metabolism; L-tryptophan Degradation; Proteinogenic Amino Acid Degradation; Amino Acid Degradation; Cofactor, Prosthetic Group, Electron Carrier, and Vitamin Biosynthesis; Degradation/Utilization/Assimilation

Contained in: NAD de novo biosynthesis II (from tryptophan); superpathway of NAD biosynthesis in eukaryotes; L-tryptophan degradation IX; L-tryptophan degradation III (eukaryotic); L-tryptophan degradation XI (mammalian, via kynurenine)